Diagram illustrating histamine receptor signalling—Gspathway
Histamine, histamine receptors, and neuropathic pain relief. Ilona Obara, et al. Br J Pharmacol. 2020 Feb;177(3):580-599. PMC7012972, F2

Diagram illustrating histamine receptor signalling—Gspathway. Histamine binds to the H2 receptor subtype that is coupled with the Gs‐type protein. Gs α subunit activates AC, with subsequent production of cAMP, which then stimulates PKA. PKA‐dependent phosphorylation activates ligand gated α‐AMPA receptors, which open and facilitate influx of Na+ and, less commonly, Ca2+. PKA also suppresses K+ efflux through small conductance Ca2+‐activated potassium channels (SK channels). Both the activation of AMPA receptors and inhibition of SK channels depolarize the neurons, with consequent augmentation of their excitability and increased pain signalling
